Organism: Homo sapiens

Complexes listed under this subunit:
1. [this subunit] x2 [PDB; PDB:6t8w, PDB:1dle, PDB:7jtn, PDB:6t8u, PDB:6t8v, PDB:7jtq, PDB:6qsx, PDB:6rav]

Subunit: CFB